# (GalNAc)2 (GlcNAc)4 (LFuc)3 (Man)3
KEGG glycan G02739

Properties:
  Mass: 2162
  Composition: (GalNAc)2 (GlcNAc)4 (LFuc)3 (Man)3
